Transport systems of one family in the Transporter Classification Database ().

Phage P2 portal protein of 344 aas (Rishovd et al. 1994).
  Example: PPP of Escherichia phage P2 (Bacteriophage P2)
  Substrates: deoxyribonucleic acid
  Protein: Q (P25480) - Probable portal protein - Escherichia phage P2 (Bacteriophage P2) - Virion

Putative phage portal protein of 354 aas
  Example: PPP of Campylobacter fetus
  Substrates: deoxyribonucleic acid
  Protein: WP_046037116.1 - phage portal protein - Campylobacter fetus

Phage portal protein of 406 aas
  Example: PPP of Candidatus Lambdaproteobacteria bacterium (subsurface metagenome)
  Protein: OGG93075.1 - hypothetical protein A2527_14195 - Candidatus Lambdaproteobacteria bacterium RIFOXYD2_FULL_50_16

Putative phage portal protein of 481 aas.
  Example: PPP of Geobacillus thermodenitrificans
  Protein: WP_008881966.1 - phage portal protein - Geobacillus thermodenitrificans

Phage portal protein of 560 aa
  Example: PPP of Nonlabens phage
  Substrates: deoxyribonucleic acid
  Protein: YP_006560405.1 - phage portal protein - Nonlabens phage P12024L

Phage portal protein of 432 aa
  Example: PPP of Caldithrix abyssi
  Substrates: deoxyribonucleic acid
  Protein: WP_006928179.1 - phage portal protein - Caldithrix abyssi

Streptomyces phage portal protein of 511 aas
  Example: PPP of Streptomyces phage Jay2Jay
  Substrates: deoxyribonucleic acid
  Protein: YP_009225777 - YP_009225777.1 portal protein - Streptomyces phage Jay2Jay

Uncharacterized protein of 395 aas
  Example: UP of Candidatus Cloacimonas sp. SDB (marine sediment metagenome)
  Substrates: deoxyribonucleic acid
  Protein: KQC09679.1 - hypothetical protein APR54_12550 - Candidatus Cloacimonas sp. SDB

Phage portal protein of 523 aas
  Example: PPP of Streptomyces aureus
  Protein: WP_037616440.1 - phage portal protein - Streptomyces aureus - 1 TMS

Uncharacterized protein of 374 aas
  Example: UP of Candidatus Woesearchaeota archaeon (marine sediment metagenome)
  Protein: RLE41105.1 - hypothetical protein DRJ16_06690 - Candidatus Woesearchaeota archaeon - 1 TMS

Uncharacterized protein of 405 aas
  Example: UP of Candidatus Methanoperedens nitroreducens
  Protein: WP_048091672.1 - hypothetical protein - Candidatus Methanoperedens nitroreducens

Phage portal protein of 648 aa
  Example: PPP of Bacillus phage 0305phi8-36
  Protein: YP_001429612.1 - portal protein - Bacillus phage 0305phi8-36

Uncharacterized protein DRN04_13085 of 461 aas
  Example: UP of Thermoprotei archaeon
  Protein: RLE91336.1 - hypothetical protein DRN04_13085 - Thermoprotei archaeon

Uncharacterized protein of 528 aas
  Example: UP of Candidatus Hydrothermarchaeota archaeon (marine sediment metagenome)
  Protein: RLG54911.1 - hypothetical protein DRN95_08360, partial - Candidatus Hydrothermarchaeota archaeon

Phage portal protein of 526 aas
  Example: PPP of Desulfosarcina alkanivorans
  Protein: WP_155320278.1 - phage portal protein - Desulfosarcina alkanivorans

Together, these records describe The Phage Portal Protein 3 (PPP3) Family (TC 1.W.3).